Regulon: Rmet_5631 regulon
Species: Ralstonia eutropha H16
Database: RegPrecise 3
Biological process: Glycolate utilization; Lactate utilization
Regulator family: GntR/Others
Regulator locus tag: H16_B1169, H16_B1853
Regulog: Rmet_5631 - Ralstonia
Regulator type: Transcription factor
Size: 3 genes in 3 operons
Method: comparative genomics reconstruction; positions are relative to the first gene's start codon

Regulated operons:
Operon Rmet_5631
  Site: ACATTGCATGCAAACT at -7 (score 4.9)
  Rmet_5631 (H16_B1853): Transcriptional regulator associated with tricarboxylic transport, GntR family
Operon sgaA
  Sites: AATTTGCATTCAAAAT at -189 (score 5.4); ATTTTGCATTCAAAAC at -33 (score 5.4)
  sgaA (H16_B1170): Serine--glyoxylate aminotransferase (EC 2.6.1.45)
Operon Rmet_5631
  Sites: GTTTTGAATGCAAAAT at -163 (score 5.4); ATTTTGAATGCAAATT at -7 (score 5.4)
  Rmet_5631 (H16_B1169): Transcriptional regulator associated with tricarboxylic transport, GntR family
